Carbamoyl-phosphate synthase large chain (gene CARB, UniProt Q9ZKT2, HMDBP12556); also called Carbamoyl-phosphate synthetase ammonia chain

Organism: Helicobacter pylori J99
EC: 6.3.4.16, 6.3.5.5
Domains: CPSase_L_D2 (PF02786), CPSase_L_D3 (PF02787), MGS (PF02142)

Pathways
Alanine, aspartate and glutamate metabolism (map00250); Biosynthesis of cofactors (map01240); L-arginine biosynthesis; Pyrimidine metabolism (map00240); UMP biosynthesis via de novo pathway

Associated metabolites
Carbamoyl

Gene Ontology
Biological process: arginine biosynthetic process; 'de novo' UMP biosynthetic process
Molecular function: carbamoyl-phosphate synthase (glutamine-hydrolyzing) activity; metal ion binding; ATP binding

References
PMID 9923682